LONRF3 (LON peptidase N-terminal domain and ring finger 3)
Signalling relations curated in SPIKE. Organism: Homo sapiens.

- Interacts with: MAD1L1 (IP) [PMID 16713569]